Pathway: protein lipoylation via endogenous pathway
Organism: Burkholderia pseudomallei (strain 668)

Class: Protein modification

Sub-pathway: protein N(6)-(lipoyl)lysine from octanoyl-[acyl-carrier-protein]
Step 1 of 2: Octanoyltransferase, gene lipB (BURPS668_0443), UniProt A3N575, EC 2.3.1.181
  octanoyl-[ACP] + L-lysyl-[protein] = N(6)-octanoyl-L-lysyl-[protein] + holo-[ACP] + H(+) [RHEA:17665]
  Location: Cytoplasm
  Function: Catalyzes the transfer of endogenously produced octanoic acid from octanoyl-acyl-carrier-protein onto the lipoyl domains of lipoate-dependent enzymes. Lipoyl-ACP can also act as a substrate although octanoyl-ACP is likely to be the physiological substrate.
  Evidence for the pathway: by sequence model
Step 2 of 2: Lipoyl synthase, gene lipA (BURPS668_0444), UniProt A3N576, EC 2.8.1.8
  [[Fe-S] cluster scaffold protein carrying a second [4Fe-4S](2+) cluster] + N(6)-octanoyl-L-lysyl-[protein] + 2 oxidized [2Fe-2S]-[ferredoxin] + 2 S-adenosyl-L-methionine + 4 H(+) = [[Fe-S] cluster scaffold protein] + N(6)-[(R)-dihydrolipoyl]-L-lysyl-[protein] + 4 Fe(3+) + 2 hydrogen sulfide + 2 5'-deoxyadenosine + 2 L-methionine + 2 reduced [2Fe-2S]-[ferredoxin] [RHEA:16585]
  Cofactors: [4Fe-4S] cluster
  Location: Cytoplasm
  Evidence for the pathway: by sequence model
